Candidate Homo sapiens genes, from OCR of the figure and alias matching: PLCD4, PLCZ1, PLCG2, PLCE1, PLCG1, PLCB4, ATP2A1, PLCB2, PLCD1, PLCB3, PLCB1, ATP2A3, ATP2A2, PLCD3, KCNQ3, KCNQ2

Caption: A schematic diagram of the IP3 cytoplasmic Ca2+ branch of the PLC-mediated GqPCR signaling pathway studied in Dickson et al. (2013) (modified from Fig. 5 A in Falkenburger et al., 2013). Elements highlighted in green were monitored in experiments described in Dickson et al. (2013), and those in gray are not directly described in Dickson et al. (2013).
Paper: A mechanism for different receptors coupled to the same G protein to generate different responses mediated by different second messengers. Don-On Daniel Mak. J Gen Physiol. 2013 Jun;141(6):751-751. PMC3664698, F1
Pathway figure: Schematic diagram of the IP3 cytoplasmic Ca2+ branch of the PLC-mediated GqPCR signaling pathway studied in Dickson et al
